A drug group

[Class]
  Metabolizing enzyme inducer

This drug group is CYP2D6 inducer.
KEGG drug group DG01938

[Members]
  D10003  Hemin (JAN)  <JP/US>
